HSPC expansion enabled by gpr182 Drer
GO-CAM causal activity model. Organism: Danio rerio.

Activities:
1. G protein-coupled receptor activity, enabled by ackr5 [mutant phenotype: PMID 33785593]
   is causally upstream of or within regulation of hematopoietic stem cell proliferation [mutant phenotype: PMID 33785593]

Gene products: ackr5